Type: protein
Organism: Homo sapiens

Curated causal relations that act on it:
1. DAXX (Death domain-associated protein 6) down-regulates the activity of [this protein] by binding.
  Evidence (PMID 20185822; Homo sapiens, HeLa cell; 1): The interaction between [this protein] and DAXX has been validated by in vivo coimmunoprecipitation analysis and colocalization study in mammalian cells. The interaction has been further confirmed by showing in transactivation assays that DAXX exerts a strong repressive role on the transcriptional activity of [this protein].

Regulated entity: AIRE
Identifier: O43918
Protein name: Autoimmune regulator